Reaction: NADP(+) (MNXM5) + myristoyl-[acyl-carrier protein] (MNXM728548) = (2E)-Tetradecenoyl-[acp] (MNXM728724) + NADPH (MNXM738702)
Not balanced or not checked.
Compounds:
- NADP(+) (MNXM5; chebi:58349), C21H25N7O17P3, charge -3, SMILES NC(=O)C1=CC=C[N+]([C@@H]2O[C@H](COP(=O)([O-])OP(=O)([O-])OC[C@H]3O[C@@H](N4C=NC5=C4N=CN=C5N)[C@H](OP(=O)([O-])[O-])[C@@H]3O)[C@@H](O)[C@H]2O)=C1
- myristoyl-[acyl-carrier protein] (MNXM728548; chebi:50651), C14H27OS*, charge 0, SMILES [*]SC(=O)CCCCCCCCCCCCC
- (2E)-Tetradecenoyl-[acp] (MNXM728724; seedM:cpd11467)
- NADPH (MNXM738702; chebi:57783), C21H26N7O17P3, charge -4, SMILES NC(=O)C1=CN([C@@H]2O[C@H](COP(=O)([O-])OP(=O)([O-])OC[C@H]3O[C@@H](N4C=NC5=C4N=CN=C5N)[C@H](OP(=O)([O-])[O-])[C@@H]3O)[C@@H](O)[C@H]2O)C=CC1

The same reaction in each source database:
- ModelSEED: NADP + Myristoyl-ACP = NADPH + 2 H+ + (2E)-Tetradecenoyl-[acp]

Names: Tetradecanoyl-[acyl-carrier protein]:malonyl-CoA C-acyltransferase(decarboxylating, oxoacyl- and enoyl-reducing and thioester-hydrolysing); C-acyltransferase(decarboxylating, oxoacyl- and enoyl-reducing and; Enoyl-[acyl-carrier protein] reductase [NADPH, B-specific]; Enoyl-[acyl-carrier-protein] reductase [NADH]; R04967; Tetradecanoyl-[acyl-carrier protein]:malonyl-CoA; tetradecanoyl-[acp]:NADP+ trans-2-oxidoreductase; thioester-hydrolysing); Enoyl-[acyl-carrier protein] reductase [NADPH, B-specific], mitochondrial; ETR1_6; enoyl-[acyl-carrier-protein] reductase (NADPH, Si-specific); fatty-acid synthase system
EC numbers: 1.3.1.10 (enoyl-[acyl-carrier-protein] reductase (NADPH, Si-specific)); 2.3.1.85 (fatty-acid synthase system)
Source identifiers: ModelSEED rxn05351, ModelSEED rxn30116
MetaNetX MNXR149087
